(1->3)-beta-D-Galactopyranans
KEGG compound C07283
Also called: (1->3)-beta-D-Galactans

## Properties
Formula: C12H22O10(C6H10O6)n

## Comment
Same as: G00830

## Cross-references
PubChem: 9492
ChEBI: 139
